A glycan

[Properties]
  Mass: 2376.2
  Composition: (Gal)5 (GalNAc)1 (GlcNAc)4 (Neu5Ac)1 (S)3

The glycan described above: (Gal)5 (GalNAc)1 (GlcNAc)4 (Neu5Ac)1 (S)3
KEGG glycan G03747

[Cross-references]
  CCSD
  GlyTouCan: G89215CC
  JCGGDB: JCGG-STR010421
